Automatic matches of the figure's words to Homo sapiens gene names (unchecked): TXNIP, SIRT1, ARC, TLR4, MYD88
Automatic matches of the figure's words to Mus musculus gene names (unchecked): Txnip, Sirt1, Arc, Myd88

Caption: The main activation mechanisms of various caspase families currently involved in pyroptosis: (A) TLR4/NF-kB Inflammasome/NLRP3 Inflammasome Signaling Pathway. (B) AMPK/ROS/Thioredoxin-Interacting Protein (TXNIP)/NLRP3 Inflammasome Signaling Pathway. (C) AMPK/SIRT1/Nrf2/HO-1/NF-kB Inflammasome Signaling Pathway.
Paper: Pyroptosis-Related Inflammasome Pathway: A New Therapeutic Target for Diabetic Cardiomyopathy. Zhengyao Cai, et al. Front Pharmacol. 2022;13:842313. PMC8959892, F2
Pathway figure: Pyroptosis-Related Inflammasome Pathway: A New Therapeutic Target for Diabetic Cardiomyopathy
